COP9 signalosome complex subunit 3
KEGG ortholog K12177
Symbol: COPS3, CSN3

Functional classification
KEGG Orthology (KO) > Brite Hierarchies > Protein families: genetic information processing > Ubiquitin system
Ubiquitin system > Deubiquitinating enzyme (DUB) > UBL-specific proteases (ULPs) > COP9 signalosome (CSN) complex

Genes in model organisms
Homo sapiens (human): COPS3
Mus musculus (house mouse): Cops3
Drosophila melanogaster (fruit fly): CSN3
Caenorhabditis elegans (nematode): csn-3
Arabidopsis thaliana (thale cress): COP13
Rattus norvegicus (rat): Cops3
Danio rerio (zebrafish): cops3
Oryza sativa japonica (Japanese rice): 4344535

References
Groisman R et al. The ubiquitin ligase activity in the DDB2 and CSA complexes is differentially regulated by the COP9 signalosome in response to DNA damage. Cell 113:357-67 (2003) PMID:12732143
